Ucp2: innate immunity interactions
Curated in InnateDB. Organism: Mus musculus.

Irf8 interacts with Ucp2 (physical association; Ucp2 dna). chromatin immunoprecipitation array, macrophage, ascites, PMID 21731497